EC 1.1.1.409: 4-phospho-D-erythronate 3-dehydrogenase (BRENDA)
Reaction: 3-dehydro-4-phospho-L-threonate = glycerone phosphate + CO2
Class: Oxidoreductases > Acting on the CH-OH group of donors > With NAD+ or NADP+ as acceptor
Synonyms: DUF1537, pdxA2
MetaCyc pathways: D-erythronate degradation I; D-erythronate degradation II; D-threonate degradation; L-threonate degradation

Zhang, X.; Carter, M.; Vetting, M.; Francisco, B.; Zhao, S.; Al-Obaidi, N.; Solbiati, J.; Thiaville, J.; Crecy-Lagard, V.; Jacobson, M.; Almo, S.; Gerlt, J. Assignment of function to a domain of unknown function: DUF1537 is a new kinase family in catabolic pathways for acid sugars (2016), Proc. Natl. Acad. Sci. USA, 113, E4161-E4169.
Organisms: Cupriavidus necator, Cupriavidus necator DSM 428, Salmonella enterica subsp. enterica serovar Typhimurium, Salmonella enterica subsp. enterica serovar Typhimurium ATCC 700720
Protein: pdxA2 (Q0K4F5) (the enzyme additionally catalyzes the reaction of EC 1.1.1.408) [Cupriavidus necator, Cupriavidus necator DSM 428]; pdxA2 (P58718) (the enzyme additionally catalyzes the reaction of EC 1.1.1.408) [Salmonella enterica subsp. enterica serovar Typhimurium, Salmonella enterica subsp. enterica serovar Typhimurium ATCC 700720]
Substrates and products: 3-dehydro-4-phospho-L-threonate -> glycerone phosphate + CO2 (product: spontaneous) [Cupriavidus necator, Salmonella enterica subsp. enterica serovar Typhimurium]; 4-phospho-D-erythronate + NAD+ -> 3-dehydro-4-phospho-L-threonate + NADH + H+ [Cupriavidus necator, Salmonella enterica subsp. enterica serovar Typhimurium]; 4-phospho-D-erythronate + NAD+ -> glycerone phosphate + CO2 + NADH + H+ (product: overall reaction) [Cupriavidus necator, Salmonella enterica subsp. enterica serovar Typhimurium]
Names used: DUF1537 [Cupriavidus necator, Salmonella enterica subsp. enterica serovar Typhimurium]; pdxA2 [Cupriavidus necator, Salmonella enterica subsp. enterica serovar Typhimurium]